hyperxanthone E biosynthesis

Organisms with evidence: Hypericum calycinum
Source: PlantCyc 17.0

Identifier: PWY-7169
Pathway class: Xanthone Biosynthesis
Sub-pathways: benzoyl-CoA biosynthesis; cinnamoyl-CoA biosynthesis
Expected taxonomic range: Tracheophyta
References: PMID 11190384, 15179447, 10397461, 9459298, 12795704, 12054436, 10731018, 11216850, 11882941, 12391565, 10865463, 22992510, 15568778

Summary:
General Background Xanthones are yellow pigments of phenolic origin restricted in occurrence to only a few families of higher plants and some fungi and lichens. The majority of xanthones have been found in two families of higher plants, the Clusiaceae (syn. Guttiferae) and Gentianaceae. However, xanthones also appear sporadically throughout the remainder of the plant kingdom. Xanthone-C-glucosides, such as mangiferin, are the exception; they show a much wider distribution among higher plants and can be found in ferns and fungi. Xanthones can be classified based on their oxygenation, prenylation and glucosylation pattern. The majority of xanthones isolated so far are of the tetraoxygenated-type which have been intensively studied in plants of the Guttiferae and Gentianaceae but are reported from 12 other plant families as well [PMID 11190384]. The restricted biosynthesis of xanthones and their plant-specific substitution pattern has been employed as a useful marker for systematic purposes, i.e. comparing the phyletic order of genera within the Guttiferae and chemotaxonomic differentiation between plant families. Xanthones posses a number of remarkable pharmacological traits and bioactivities (summarized in [PMID 11190384]) and have been used as, e.g. cardiovascular protective agents [PMID 15179447] and antitumor promotors [PMID 10397461]. Notably, hyperxanthone E, the final product of this pathway, has been shown to act as a moderate inhibitor of human lung and breast cancer tumor cell replication [PMID 15568778]. Tetrahydroxylated xanthones and prenylated xanthones (like hyperxanthone E) can be induced by phytopathogens [PMID 12391565, 22992510] and accumulate in calli and cell suspension upon treatment with plant hormones and supplements, such as naphtaleneacetic acid (NAA) in combination with kinetin. About This Pathway The biosynthesis of hyperxanthone E in Hypericum calycinum is expected to originate from L-phenylalanine. A CNL (cinnamate:CoA ligase) identified in this species appears to be involved in shunting trans-cinnamate toward xanthone phytoalexin production and away from phenylpropanoid biosynthesis [PMID 22992510]. Notably, CNL transcript levels accumulate in response to an elicitor prior to the formation of hyperxanthone E in cell cultures of H. calycinum after the addition of the elicitor. An enzyme homologous to the benzophenone synthase found in Hypericum androsaemum is expected to catalyze the formation of the phlorobenzophenone intermediate. Prenylation using dimethylallyl diphosphate as a donor would be the final required step in the pathway [PMID 22992510]. Further work will be required to empirically prove the existence of this entire pathway in Hypericum calycinum and other species [PMID 22992510].

Reactions in order:
1. H+ + malonyl-CoA + benzoyl-CoA => 2,4,6-trihydroxybenzophenone + coenzyme A + CO2 (EC 2.3.1.220; RXN-7481)
   enzyme: benzophenone synthase [Hypericum androsaemum], gene not recorded
2. 2,4,6-trihydroxybenzophenone + prenyl pyrophosphate => hyperxanthone E + pyrophosphate (EC 2.5.1; RXN-13957)
   no enzyme is linked to this step in the database
[benzoyl-CoA biosynthesis]
3. (E)-cinnamoyl-CoA + H2O <=> (S)-3-hydroxy-3-phenylpropanoyl-CoA (EC 4.2.1.17; RXN-2002)
   enzyme: cinnamoyl-CoA hydratase [Hypericum androsaemum], gene not recorded; evidence: PMID 11882941. Note: This enzyme activity could be detected in desalted cell free extracts in the absence of NAD+ and CoA. Although the identities of the final end products, acetyl-CoA and benzaldehyde were confirmed, the intermediate product, 3-hydroxy-3-phenylpropionyl-CoA was never recovered leading the researchers to suggest that a single bi-functional enzyme catalyzes two sequential reactions. There is some precedent for the existence of a similar dual activity enzyme, feruloyl-CoA hydratase / lyase in Pseudomonas fluorescens [PMID 9461612, 9611814]. Further ammonium sulfate fractionation led to an enrichment of the cinnamoyl-CoA hydratase/lyase activity in the 40-50% fraction. This partially purified enzyme had the highlest level of activity with cinnamoyl-CoA, minor activity (33%) with 3-coumaroyl-CoA, and no activity with 4-coumaroyl-CoA or 2-coumaroyl-CoA in vitro. The activity of this enzyme in cell cultures appears to be up-regulated by methyl jasmonate. This plant signaling defense compound also stimulates the activity of several other enzymes in the benzoate biosynthesis III (CoA-dependent, non-β-oxidative) pathway, and precedes a rise in the production of xanthones, a class of secondary metabolites made in Hypericum androsaemum.
4. (S)-3-hydroxy-3-phenylpropanoyl-CoA + NAD+ => 3-oxo-3-phenylpropanoyl-CoA + NADH + H+ (EC 1.1.1.35; RXN-2003)
   no enzyme is linked to this step in the database
5. 3-oxo-3-phenylpropanoyl-CoA + coenzyme A <=> benzoyl-CoA + acetyl-CoA (EC 2.3.1.16; RXN-2006)
   enzyme: 3-oxo-3-phenylpropionyl-CoA thiolase [Petunia x hybrida], encoded by KAT1; evidence: PMID 19659733. Note: The KAT1 3-ketoacyl-CoA thiolase appears to play an important role in regulating floral volatile emissions in petunia. This is reflected in its expression pattern. For example, its transcript levels are 3.6-fold (P = 0.0003) higher in petals at the start of scent emission relative than when emissions are low. Organ-based expression analyses also revealed that it is expressed most highly in petal limbs and petal tubes. KAT1 has three conserved thiolase motifs as well as a targetting signal that directs the enzyme to the peroxisome. Although the direct enzymatic activity of KAT1 has not been demonstrated yet, silencing the enzyme in petunia signficant decreased the levels of downstream compounds. For instance, during the dark high emission period, in one silenced line, the levels of benzoate, benzylbenzoate, and phenylethylbenzoate were reduced 4-fold, 30-fold, and 36-fold respectively. In addition, overall thiolase activity levels, measured using acetoacyl-CoA as a substrate, were reduced in KAT1-silenced plants.
[cinnamoyl-CoA biosynthesis]
6. L-phenylalanine => trans-cinnamate + ammonium (EC 4.3.1.25, 4.3.1.24; PHENYLALANINE-AMMONIA-LYASE-RXN)
   enzyme: phenylalanine ammonia lyase [Arabidopsis thaliana], encoded by PAL1 (AT2G37040); evidence: PMID 7888622
7. trans-cinnamate + coenzyme A + ATP => (E)-cinnamoyl-CoA + AMP + pyrophosphate (EC 6.2.1; RXN-2001)
   enzyme: cinnamate:CoA ligase [Hypericum calycinum], encoded by CNL; activated by Mg2+, K+; inhibited by Cu2+; located in peroxisome; evidence: PMID 22992510. Note: CNL has cinnamate:CoA ligase activity based on in vitro assays. Though CNL can act on a number of substrates, the level of activity is substantially reduced when compounds other than trans-cinnamate are used in the assay. For example, CoA ligase activity is drops by almost 80% when 4-coumarate is used as the substrate. Transcripts of CNL are up-regulated following treatment with a yeast elicitor and prior to production of the hyperxanthone E phytoalexin suggesting that this enzyme helps to shunt trans-cinnamate towards benzenoid compound biosynthesis, such as hyperxanthone E biosynthesis, and away from phenylpropanoid biosynthesis. The activity of this enzyme depends on Mg2+ and K+. Optimal concentrations for these cations are 2.5 and 100 mM, respectively.
   enzyme: cinnamate:CoA ligase [Hypericum androsaemum], gene not recorded; evidence: PMID 11882941. Note: This enzymatic activity was detected in extracts of cell cultures of Hypericum androsaemum. This was the sole activity detected in the 0-30% ammonium sulfate fractions of the extract. Further testing revealed that 3-coumaric acid could also be used as a substrate by the enzyme in vitro (with only 33% of the activity observed with trans-cinnamate) but, several other cinnamic and benzoic acids were not suitable enzymes at all in vitro. The activity of this enzyme in cell cultures appears to be up-regulated by methyl jasmonate. This plant signaling defense compound also stimulates the activity of several other enzymes in the benzoate biosynthesis III (CoA-dependent, non-β-oxidative) pathway, and precedes a rise in the production of xanthones, a class of secondary metabolites made in Hypericum androsaemum.
   enzyme: trans-cinnamate:CoA ligase [Petunia x hybrida], encoded by CNL; located in peroxisome; evidence: PMID 22649270, 22771854. Note: CNL (CiNnamate:CoA Ligase),also known as AAE (Acyl Activating Enzyme), is believed to perform the first committed step in a benzenoid biosynthetic route in Petunia x hybrida [PMID 22771854, 22649270]. Recombinant His-tagged CNL affinity-purified from E.coli showed activity with 4-coumarate, trans-caffeate, and trans-cinnamate in vitro. But, it had the highest affinity for and highest catalytic activity with trans-cinnamate suggesting that this is the preferred endogenous substrate for this enzyme. CNL/AAE did not show any activity with ferulic acid, benzoic acid, or short, medium, or long-chain fatty acids. Its cinnamate:CoA ligase activity was further supported through experiments performed using a chemically refolded recombinant preparation of CNL derived from a cDNA that gives rise to a shorter protein. Several additional types of evidence support the identity of CNL/AAE as a trans-cinnamate:CoA ligase. First, changes in AAE transcripts levels seem to match those observed for other enzymes participating in the floral volatile benzenoid/phenylpropanoid biosynthetic pathway and CNL/AAE transcripts are similarly expressed at a notably higher level in petal limb tissue. Second, RNAi-based analyses reveal that knocking down CNL/AAE transcript levels compromise the ability of the plants to produce benzenoid compounds downstream of benzoyl-CoA such as phenylethylbenzoate and benzylbenzoate. Finally, CNL/AAE localizes to the peroxisome consistent with the localization of another enzyme in this pathway [PMID 22649270, 22771854, 19659733].

Genes (3): KAT1, PAL1, CNL
